Category: Apoptosis Cell Death Regulator (ACDR)
Organism: Homo sapiens
Source: TCDB, family

Members (5):
- BIRC6, CASP3, CASP7, CASP9, HTRA2